RPRD2: pathway-derived functional interactions
Reactome functional interaction network. Organism: Homo sapiens.

- RPRD2 acts on [catalysis, same complex, shared input] ELL, ELL2, ELL3, ICE1, ICE2, INTS1, INTS10, INTS11, INTS12, INTS13, INTS14, INTS2, INTS3, INTS4, INTS5, INTS6, INTS7, INTS8, INTS9, NABP1, NABP2, ZC3H8.
- RPRD2 is acted on by [activation] PCF11, SSU72, SUPT4H1, SUPT5H.
- RPRD2 is functionally linked, without direction, to [same complex, shared input] CCNK, CCNT1, CCNT2, CDK7, CDK9, GTF2A1, GTF2A2, GTF2B, GTF2E1, GTF2E2, GTF2F1, GTF2F2, NCBP1, NCBP2, PHAX, POLR2A, POLR2B, POLR2C, POLR2D, POLR2E, POLR2F, POLR2G, POLR2H, POLR2I, POLR2J, POLR2K, POLR2L, POU2F1, POU2F2, RPAP2, RPRD1A, RPRD1B, SNAPC1, SNAPC2, SNAPC3, SNAPC4, SNAPC5, SP1, SRRT, TAF11, TAF13, TAF5, TAF6, TAF8, TAF9, TBP, ZNF143.